Kinetic measurements of one enzymatic reaction
Opisthokonta: enzyme. Source: Modeling the cell division cycle: cdc2 and cyclin interactions (PMID 1831270).
  - forward direction

Reaction: p-cyclin <-> pool (SABIO-RK)